Relations of Homo sapiens KLHL38 in Comparative Toxicogenomics Database, through Pathway Commons

KLHL38 is affected by benzo[a]pyrene [PMID 27901495]; bisphenol A [PMID 31601247]; doxorubicin [PMID 29803840]; valproic acid [PMID 29154799].